Gluconeogenesis in Treponema pallidum subsp. pallidum (strain SS14)

Class: Carbohydrate biosynthesis

Member: Phosphoenolpyruvate carboxykinase [GTP], gene pckG (TPASS_0122), UniProt B2S270, EC 4.1.1.32
  oxaloacetate + GTP = phosphoenolpyruvate + GDP + CO2 [RHEA:10388]
  Cofactors: Mn(2+)
  Location: Cytoplasm
  Evidence for the pathway: by sequence model
Member: Glucose-6-phosphate isomerase, gene pgi (TPASS_0475), UniProt B2S370, EC 5.3.1.9
  alpha-D-glucose 6-phosphate = beta-D-fructose 6-phosphate [RHEA:11816]
  Location: Cytoplasm
  Evidence for the pathway: by sequence model
Member: Triosephosphate isomerase, gene tpiA (TPASS_0537), UniProt B2S3C9, EC 5.3.1.1
  D-glyceraldehyde 3-phosphate = dihydroxyacetone phosphate [RHEA:18585]
  Location: Cytoplasm
  Evidence for the pathway: by sequence model
